# Zaleplon (JAN/USP/INN)
KEGG drug D00530
Also called: Sonata (TN)

[Properties]
Formula: C17H15N5O
Exact mass: 305.1277
Mol weight: 305.33

[Efficacy]
Sedative-hypnotic

[Diseases]
Insomnia

[Targets]
GABRA1

[Pathways of the targets]
Neuroactive ligand-receptor interaction (hsa04080)
GABAergic synapse (hsa04727)

[Metabolism]
Enzyme: AOX1, CYP3A4

[Class]
Neuropsychiatric agent
DG01836  Non-benzodiazepine sedative-hypnotics
DG03202  Hypnotic
Metabolizing enzyme substrate
DG01633  CYP3A/CYP3A4 substrate
DG02913  CYP3A4 substrate
DG02953  AOX1 substrate

[Classification]
Anatomical Therapeutic Chemical (ATC) classification > N NERVOUS SYSTEM > N05 PSYCHOLEPTICS > N05C HYPNOTICS AND SEDATIVES > N05CF Benzodiazepine related drugs > N05CF03 Zaleplon
USP drug classification > Sleep Disorder Agents > Sleep Promoting Agents > GABA Receptor Complexes > Zaleplon
Drug groups > Neuropsychiatric agent > DG01836  Non-benzodiazepine sedative-hypnotics
Drug groups > Neuropsychiatric agent > DG03202  Hypnotic
Drug groups > Metabolizing enzyme substrate > DG01633  CYP3A/CYP3A4 substrate > DG02913  CYP3A4 substrate
Drug groups > Metabolizing enzyme substrate > DG02953  AOX1 substrate
Drug classes > Neuropsychiatric agent > DG03202  Hypnotic
Target-based classification of drugs > Ion channels > Ligand-gated ion channels > GABA (ionotropic) > GABRA1
New drug approvals in the USA [br08319.html] > New molecular entities and new therapeutic biological products
New drug approvals in the USA, Europe and Japan [br08328.html] > Approval dates by FDA, EMA and PMDA
Drug metabolizing enzymes and transporters [br08309.html] > Drug metabolizing enzymes

[Comment]
Non-benzodiazepines
Same as: C07484
ATC code: N05CF03
Product: D00530<US>

[Cross-references]
CAS: 151319-34-5
PubChem: 7847596
LigandBox: D00530
NIKKAJI: J575.185C
